# PrpR regulon

Organism: Idiomarina loihiensis L2TR
Source: RegPrecise 3
Regulator type: Transcription factor
Regulation mode: repressor
Size: 5 genes in 1 operons
Method: comparative genomics reconstruction; positions are relative to the first gene's start codon

Regulated operons:
- prpR-prpB-prpC-acnD-prpF. Sites: ATTGTCGACAAT at -86 (score 5.8); ACTGTCGACAAT at -14 (score 5.1). Genes: prpR (IL1428): Propionate catabolism transcriptional regulator, GntR family; prpB (IL1427): Methylisocitrate lyase (EC 4.1.3.30); prpC (IL1426): 2-methylcitrate synthase (EC 2.3.3.5); acnD (IL1425): Aconitate hydratase, predicted 2-methylcitrate dehydratase FeS dependent (EC 4.2.1.79); prpF (IL1424): Aconitase accessory protein PrpF.

Biological process: Methylcitrate utilization
Effector: 2-methylcitrate
Regulator family: GntR/Others
Regulator locus tag: IL1428
Regulog: PrpR - Alteromonadales
